MNXR182705: 1.1.1.288-RXN

Reaction: NADH + 2-cis-(+)-abscisic aldehyde = CPD1F-92 + NAD(+)
Not balanced or not checked.
Compounds:
- NADH (MNXM10; chebi:57945), C21H27N7O14P2, charge -2, SMILES NC(=O)C1=CN([C@@H]2O[C@H](COP(=O)([O-])OP(=O)([O-])OC[C@H]3O[C@@H](N4C=NC5=C4N=CN=C5N)[C@H](O)[C@@H]3O)[C@@H](O)[C@H]2O)C=CC1
- 2-cis-(+)-abscisic aldehyde (MNXM1998; chebi:31157), C15H20O3, charge 0, SMILES CC1=CC(=O)CC(C)(C)[C@@]1(O)/C=C/C(C)=C\C=O
- CPD1F-92 (MNXM507082; seedM:cpd28829)
- NAD(+) (MNXM8; chebi:57540), C21H26N7O14P2, charge -1, SMILES NC(=O)C1=CC=C[N+]([C@@H]2O[C@H](COP(=O)([O-])OP(=O)([O-])OC[C@H]3O[C@@H](N4C=NC5=C4N=CN=C5N)[C@H](O)[C@@H]3O)[C@@H](O)[C@H]2O)=C1
EC numbers: 1.1.1.288 (xanthoxin dehydrogenase)

The same reaction in each source database:
- ModelSEED rxn39096 (1.1.1.288-RXN; reac_6): NAD + CPD1F-92 = NADH + H+ + Abscisic aldehyde
